Ttc3: innate immunity interactions
Curated in InnateDB. Organism: Mus musculus.

Egr2 interacts with Ttc3 (physical association; Ttc3 dna). chromatin immunoprecipitation assay, CD4-positive helper T cell, lymphoid tissue, PMID 23548837